AT4G14500, polyketide cyclase/dehydrase and lipid transport superfamily protein (Arabidopsis thaliana)

Lipid-related gene in the LIPID MAPS Proteome Database (LMP010932). Gene ID 827097. UniProt Q944M2, F4JVH0.

Synonyms: DL3290W; FCAALL.198
Similarity: Contains START domain.
GO function: lipid binding (IEA)
Domains: START-like domain; START_lipid-bd_dom